# deoxyguanosine kinase
KEGG ortholog K00904
Symbol: DGUOK
EC: 2.7.1.113

## Reactions catalysed
  ATP + Deoxyguanosine <=> ADP + dGMP (R01967)

## Pathways
  Purine metabolism (map00230)
  Metabolic pathways (map01100)
  Nucleotide metabolism (map01232)

## Diseases
  Mitochondrial DNA depletion syndrome (H00469)
  Autosomal recessive progressive external ophthalmoplegia (H01395)

## Functional classification
  Enzymes > 2. Transferases > 2.7  Transferring phosphorus-containing groups > 2.7.1  Phosphotransferases with an alcohol group as acceptor > 2.7.1.113  deoxyguanosine kinase

## Genes in model organisms
  Homo sapiens (human): DGUOK
  Mus musculus (house mouse): Dguok
  Rattus norvegicus (rat): Dguok
  Danio rerio (zebrafish): dguok

## Cross-references
  GO: 0004138

## References
  Wang L et al. Cloning and expression of human mitochondrial deoxyguanosine kinase cDNA. FEBS Lett 390:39-43 (1996) PMID:8706825
